Organism: Mus musculus
Source: CORUM
Purification: coimmunoprecipitation
Reference: PMID 11580899

Subunits (2):
- Ephb2 (Eph receptor B2): Ephrin type-B receptor 2
- Sdc2 (syndecan 2): Syndecan-2 

Complex: Sdc2-Ephb2 complex
Functions: neuron differentiation
